TraL protein
KEGG ortholog K12227
Symbol: traL
